Relations of Homo sapiens GPD1 in Comparative Toxicogenomics Database, through Pathway Commons
Gene-to-gene relations here were derived automatically, often by joining two papers through a shared chemical. They need not mean that one gene acts on the other.

GPD1 has its expression controlled by INS [PMID 28628672].
GPD1 has its state changed by ABCC1 [PMID 12018890, 23052202, 26598702]; AQP9 [PMID 15336539, 16968895, 19100828, 23563754, 25953102, 26598702]; CSF3 [PMID 22940758, 26598702]; SLC2A1 [PMID 17064664, 26598702].
GPD1 is affected by 17beta-estradiol [PMID 19484750, 20106945]; 2,3,7,8-tetrachlorodibenzodioxine [PMID 20106945, 21998131, 26159488, 28922406]; 3-isobutyl-1-methyl-7H-xanthine [PMID 28628672]; 4,4'-sulfonyldiphenol [PMID 27685785, 34186270]; Aluminum [PMID 17762189]; Arsenic Trioxide [PMID 26598702]; Bisphenol B [PMID 34186270]; O-methyleugenol [PMID 32234424]; Resveratrol [PMID 23557933]; aflatoxin B1 [PMID 20106945, 21641981, 22100608, 27153756, 30157460, 32234424]; aristolochic acid A [PMID 33212167]; benzo[a]pyrene [PMID 20106945, 22228805, 27901495, 32234424]; benzo[e]pyrene [PMID 30157460]; birabresib [PMID 35486664]; bisphenol A [PMID 34186270]; bisphenol F [PMID 34186270]; cadmium atom [PMID 35301059]; cisplatin [PMID 27392435]; cyclosporin A [PMID 20106945]; cyproconazole [PMID 29995386]; dexamethasone [PMID 25047013, 28628672]; indometacin [PMID 28628672]; methapyrilene [PMID 30157460]; nickel atom [PMID 24768652, 25583101]; obeticholic acid [PMID 27939613].
GPD1 is affected by paracetamol [PMID 21420995]; perfluorononanoic acid [PMID 32588087]; perfluorooctane-1-sulfonic acid [PMID 32588087]; propiconazole [PMID 30989312]; sodium arsenite [PMID 29301061, 37682722]; sunitinib [PMID 31533062]; tebuconazole [PMID 30989312]; testosterone [PMID 33359661]; tris(2-butoxyethyl) phosphate [PMID 29024780]; urethane [PMID 28818685]; valproic acid [PMID 29154799, 29501571].